Delta6-hexadecenoyl-ACPs (cpd26934) in ModelSEED biochemistry

formula C27H48N2O8PRS, charge 0; SMILES *[NH2+][C@@H](COP(=O)([O-])OCC(C)(C)[C@@H](O)C(=O)NCCC(=O)NCCSC(=O)CCCC/C=C\CCCCCCCCC)C(*)=O

Synonyms: O-(S-6Z-hexadecenoylpantetheine-4'-phosphoryl)-L-serine residue; a (6Z)-hexadec-6-enoyl-[acp]; a (6Z)-hexadecenoyl-[acp]; a delta6-hexadecenoyl-[acp]; a delta6-hexadecenoyl-[acyl-carrier-protein]; a sapienoyl-[acp]; a sapienoyl-[acyl-carrier-protein]

MetaCyc Delta6-hexadecenoyl-ACPs; ChEBI 86110

Formed in:
- Palmitoyl-ACP <=> 3 H+ + Delta6-hexadecenoyl-ACPs (rxn24882, EC 1.14.99.-)
- O2 + H+ + Palmitoyl-ACP + 2 Reduced-ferredoxins <=> 2 H2O + Delta6-hexadecenoyl-ACPs + 2 Oxidized-ferredoxins (rxn40632, EC 1.14.19.26)